A compound

## Properties
- Formula: C16H26O7
- Exact mass: 330.1679
- Mol weight: 330.37

The compound described above: Schizonepetoside B
KEGG compound C17635

## Cross-references
- PubChem: 96023979
- KNApSAcK: C00010961
